Relations of Homo sapiens MIR371A in Comparative Toxicogenomics Database, through Pathway Commons

MIR371A is affected by sporidesmin A [PMID 28193462]; toluene [PMID 28245982].